Plk4 (MGI:MGI:101783)
GO-CAM causal activity model. Organism: Mus musculus.

Annotated activities:
- Plk4 acts causally upstream of or within positive regulation of centriole replication [sequence orthology: PMID 22349705]
Other statements:
- Plk4 (located in XY body) [direct assay: PMID 22854038]